Toll-like receptor signaling pathway
Apoptosis, Toll-like, RIG-I-like and NOD-like Receptors Are Pathways Jointly Induced by Diverse Respiratory Bacterial and Viral Pathogens. Isidoro Martínez, et al. Front Microbiol. 2017;8:276. PMC5331050, F3

Toll-like receptor signaling pathway. This is a simplified version of the KEGG pathway, shown in Supplementary Figure .

Candidate Homo sapiens genes, from OCR of the figure and alias matching: MYD88, TRAF6, TLR1, IL1B, TLR2, TLR6, TLR8, TLR7, TLR4, CD40, TLR9, TLR5, TLR3, TRAF3, TBK1, IRF3
